Type: synthetic organic

Targets:
1. Plasmodium falciparum bifunctional dihydrofolate reductase-thymidylate synthase (pIC50 8.8; plasmodium falciparum d6; [3H]-hypoxanthine incorporation; PMID 22363211)
2. Plasmodium falciparum bifunctional dihydrofolate reductase-thymidylate synthase (pIC50 5.0; plasmodium falciparum v1/s; [3H]-hypoxanthine incorporation; PMID 22363211)
3. Plasmodium falciparum bifunctional dihydrofolate reductase-thymidylate synthase (pIC50 5.4; plasmodium falciparum tm90c2a; [3H]-hypoxanthine incorporation; PMID 22363211)
4. Plasmodium falciparum bifunctional dihydrofolate reductase-thymidylate synthase (pIC50 6.4; plasmodium falciparum 7g8; [3H]-hypoxanthine incorporation; PMID 22363211)
5. Plasmodium falciparum bifunctional dihydrofolate reductase-thymidylate synthase (pIC50 6.0; plasmodium falciparum w2; [3H]-hypoxanthine incorporation; PMID 22363211)
6. Plasmodium falciparum bifunctional dihydrofolate reductase-thymidylate synthase (pIC50 6.3; plasmodium falciparum k1; [3H]-hypoxanthine incorporation; PMID 22363211)
7. Plasmodium falciparum bifunctional dihydrofolate reductase-thymidylate synthase (pIC50 8.4; plasmodium falciparum nf54; [3H]-hypoxanthine incorporation; PMID 22363211)

Ligand: cycloguanil